Causal activity model. Organism: Mus musculus.

1. activity of Pcdha9 [PMID 34890862]
   is causally upstream of or within in utero embryonic development [PMID 34890862]

2. activity of Sap130 [PMID 34890862]
   is causally upstream of or within in utero embryonic development [PMID 34890862]

3. activity of Pcdha9 [PMID 34890862]
   is causally upstream of or within embryonic placenta development [PMID 34890862]

4. activity of Sap130 [PMID 34890862]
   is causally upstream of or within embryonic placenta development [PMID 34890862]

Gene products: Pcdha9, Sap130

Model: Pcdha9, Sap130 mouse PMID:34890862